Relations of Homo sapiens AKR1B1 in Comparative Toxicogenomics Database, through Pathway Commons
Gene-to-gene relations here were derived automatically, often by joining two papers through a shared chemical. They need not mean that one gene acts on the other.

AKR1B1 catalyses a step that follows the step catalysed by ABCB1 [PMID 9815696, 10510318, 10617675, 12526924, 18955043, 34217736 and 2 more]; ABCC1 [PMID 10510318, 12088114, 15041471, 15498506, 35972551]; ABCG2 [PMID 10510318, 35972551]; CYP1A1 [PMID 19879933, 21910479]; CYP1A2 [PMID 10510318, 33253783]; CYP1B1 [PMID 19879933, 21910479]; CYP2C19 [PMID 10510318, 33253783]; CYP2C8 [PMID 10510318, 33253783]; CYP3A4 [PMID 2509067, 10510318, 21910479, 33253783]; NPC1 [PMID 10510318, 16174794]; TP53 [PMID 21910479, 29471073].
AKR1B1 catalyses a step that precedes the step catalysed by ABCB1 [PMID 8917702, 15112361, 15967469, 16936711, 17483874, 17526808 and 9 more]; ABCB5 [PMID 15899824, 37257577]; ABCC1 [PMID 20350534, 24161697, 37257577]; ABCG2 [PMID 17938326, 27816545, 37257577]; AKR1A1 [PMID 1537826, 9823300, 12071861, 18276838, 37257577]; ATP7A [PMID 17510416, 37257577]; CIAPIN1 [PMID 18389626, 37257577]; IL1B; KEAP1 [PMID 25841332, 37257577]; POLR1H [PMID 14726695, 37257577]; PPP1R1B [PMID 17470401, 37257577]; RALBP1 [PMID 15386349, 37257577]; RUNX3 [PMID 15756676, 37257577]; SLC22A16 [PMID 15963465, 37257577]; SORD [PMID 1420136, 2112546, 2691249, 6870831, 8281941, 9823300 and 10 more]; TP53 [PMID 31976328, 37257577].
AKR1B1 changes the state of ABCC1 [PMID 15880572, 37257577]; ALB [PMID 16211657, 17378599, 37257577]; ANAPC2 [PMID 21903591, 37257577]; AR [PMID 25752796, 37257577]; ATM [PMID 22832221, 37257577]; ATP5PF [PMID 15949477]; BAX [PMID 15131059, 37257577]; BCL2 [PMID 17136320]; BID [PMID 15505089, 15571967, 15799720, 15868924, 15870702, 15958570 and 14 more]; BIRC3 [PMID 15899819, 37257577]; BIRC5 [PMID 17124180, 37257577]; BRCA1 [PMID 22832221, 37257577]; CAPRIN1 [PMID 25451566, 25541468, 33939924]; CARM1 [PMID 19351845, 37257577]; CASP2 [PMID 14757846, 37257577]; CASP3 [PMID 11779855, 15555623, 15557793, 15703961, 15799720, 15868924 and 86 more]; CASP7 [PMID 16024631, 17653088, 26208482, 37257577]; CASP8 [PMID 12107157, 15703961, 15897917, 15981920, 16024631, 16868541 and 9 more]; CASP9 [PMID 15555623, 15557793, 16024631, 16311509, 16364925, 16687611 and 15 more]; CCAR1 [PMID 21903591, 30769864, 37257577]; CCNA2 [PMID 16537896, 37257577]; CCNB1 [PMID 16537896, 37257577]; CCNE1 [PMID 25124555, 37257577]; CDK1 [PMID 16537896, 37257577]; CDKN1A [PMID 18269916, 19351845, 26025680, 37257577].
AKR1B1 changes the state of CFTR [PMID 17762173, 37257577]; CHEK1 [PMID 17991895, 37257577]; CREBBP [PMID 19351845, 37257577]; CYCS [PMID 15917298, 23300809, 37257577]; DNMT1 [PMID 17065238, 17124180, 17991895, 37257577]; E2F1 [PMID 25124555, 37257577]; EHMT2 [PMID 17124180, 37257577]; EIF2AK2 [PMID 29486283, 37257577]; EIF2S1 [PMID 29486283, 37257577]; EIF4E [PMID 9545260, 25451566, 25541468]; EIF4EBP1 [PMID 9545260, 25451566, 25541468]; ESR1 [PMID 19351845, 25752796, 37257577]; ESR2 [PMID 25752796, 37257577]; F2 [PMID 21865289, 37257577]; FADD [PMID 17970047, 37257577]; FAS [PMID 17970047, 37257577]; FTL [PMID 12644586, 37257577]; FTMT [PMID 12644586, 37257577]; GATA1 [PMID 14623254, 37257577]; GSTP1 [PMID 14623254, 37257577]; H2AX [PMID 30769864, 37257577]; HDAC1 [PMID 17124180, 37257577]; HDAC2 [PMID 25124555, 37257577]; HIF1A [PMID 19714248, 37257577]; HIPK2 [PMID 19714248, 37257577].
AKR1B1 changes the state of HMGB1 [PMID 27807322, 37257577]; IL2 [PMID 22429591]; JUN [PMID 15880572, 19351845, 37257577]; KDM8 [PMID 26025680, 37257577]; LMNA [PMID 18840609, 37257577]; MAPK1; MAPK3; MAPK8; MAPK9; MDM2 [PMID 19351845, 37257577]; MMP2 [PMID 11929863, 17561096]; MSI1 [PMID 29486283, 37257577]; NCOA2 [PMID 27773686, 37257577]; NFKB1 [PMID 15555623, 37257577]; NOLC1 [PMID 17129415, 37257577]; NR1H4 [PMID 27773686, 37257577]; PARP1 [PMID 10704466, 10766178, 15555623, 15557793, 15585644, 15870702 and 44 more]; PCNA [PMID 16537896, 37257577]; PGR [PMID 25752796, 37257577]; PRKCD [PMID 15917298, 19662097, 37257577]; PRNP [PMID 19697239]; PTK2 [PMID 10766178, 11502879, 11779855, 12379319, 12628736, 12714334 and 104 more]; RB1 [PMID 16537896, 37257577]; RBBP8 [PMID 22832221, 37257577]; RBL2 [PMID 16537896, 37257577].
AKR1B1 changes the state of RELA [PMID 15555623, 15899819, 18269916, 37257577]; RELN [PMID 17065238, 37257577]; RRM2B [PMID 26025680, 37257577]; SNRNP200 [PMID 25451566, 25541468, 33939924]; SP1 [PMID 17124180, 19351845, 22293659, 37257577]; TF [PMID 37257577]; THBS1 [PMID 16962673, 37257577]; THRA [PMID 25752796, 37257577]; THRB [PMID 25752796, 37257577]; TNF [PMID 30682331]; TNFRSF10B [PMID 19714248, 37257577]; TOP2A [PMID 22293659, 37257577]; TP53 [PMID 15141020, 17124180, 17136320, 18775851, 19351845, 22010212 and 4 more]; TP73 [PMID 25124555, 37257577].
AKR1B1 controls consumption of (2E)-dec-2-enal [PMID 11306073]; (E,E)-hepta-2,4-dienal [PMID 9890881]; 1,2-naphthoquinone [PMID 10510318]; 16-Ketoestrone [PMID 10510318]; 2,4-Nonadienal [PMID 9890881]; 2-hexenal [PMID 9890881, 11306073, 21329684]; 2-pentenal [PMID 9890881, 11306073]; 4-hydroxy-2-octenal [PMID 9890881, 11306073]; 4-hydroxyhexenal [PMID 9890881, 11306073]; 4-hydroxynon-2-enal [PMID 9890881, 10510318, 11306073, 21329684]; 4-nitrobenzaldehyde [PMID 10510318]; 9,10-phenanthroquinone [PMID 10510318, 21910479]; Acetoin [PMID 23295224]; Benzo[a]pyrene-7,8-diol [PMID 21910479]; Clofop [PMID 27599626]; Glyceraldehyde [PMID 19014918]; Phenylglyoxal [PMID 10510318]; acrolein [PMID 9890881, 10510318, 11306073, 21329684]; all-trans-4-hydroxyretinal [PMID 19014918]; all-trans-4-oxoretinal [PMID 19014918]; all-trans-dehydroretinal [PMID 19014918]; all-trans-retinal [PMID 19014918]; benzo[a]pyrene-7,8-dione [PMID 21910479]; benzyl alcohol [PMID 17194029]; butanal [PMID 9890881, 11306073].
AKR1B1 controls consumption of butane-2,3-dione [PMID 23295224]; crotonaldehyde [PMID 9890881, 21329684]; daunorubicin [PMID 10510318]; decanal [PMID 9890881, 11306073]; ethanol; glyoxal [PMID 10510318]; hept-2-enal [PMID 9890881]; heptanal [PMID 9890881, 11306073]; hexanal [PMID 9890881, 11306073]; hexane-2,3-dione [PMID 10510318, 23295224]; hexanone; isatin [PMID 10510318]; methylglyoxal [PMID 1537826, 9823300, 10510318, 12071861]; naphthalenes [PMID 21910479]; non-2-enal [PMID 9890881, 11306073]; nonanal [PMID 9890881, 11306073]; oct-2-enal [PMID 9890881, 11306073]; octanal [PMID 11306073]; pentanal [PMID 9890881, 11306073]; pentane-2,3-dione [PMID 23295224]; propanal [PMID 9890881, 11306073].
AKR1B1 controls expression of ACTA2; CDH1; FN1.
AKR1B1 controls production of 4-hydroxyhexan-3-one [PMID 23295224]; Acetoin [PMID 23295224]; D-glucitol [PMID 1420136, 2112546, 8281941, 9823300, 12071861, 14401390 and 4 more]; butane-2,3-diol [PMID 23295224]; doxorubicin [PMID 37257577]; hexanone [PMID 23295224]; pentanone [PMID 23295224]; reactive oxygen species.
AKR1B1 has its expression controlled by INS [PMID 28628672]; NOG [PMID 27188386].
AKR1B1 has its state changed by ABCC1 [PMID 11306073, 12485947, 12504668, 15498506, 15561710, 15845416 and 1 more]; ABCG2 [PMID 11306073, 20332504]; AKR7A2 [PMID 11306073, 22001351]; ATP7B [PMID 11306073, 24368744]; BGN [PMID 11306073, 35234341]; BMI1 [PMID 11306073, 21445297]; CXCL8 [PMID 11306073, 28238931]; CYP1A1 [PMID 11306073, 35395335]; CYP1A2 [PMID 11306073, 31102647]; CYP2C19 [PMID 11306073, 31102647]; CYP2D6 [PMID 11306073, 31102647]; CYP2E1 [PMID 10573527, 11306073]; CYP3A4 [PMID 11306073, 25451576, 27485346, 31102647]; CYP3A5 [PMID 11306073, 26302866]; DEK [PMID 11306073, 28558019]; EPO [PMID 11306073, 22013135]; FLOT1 [PMID 22669515, 25895662]; FLOT2 [PMID 22669515, 25895662]; GCLC [PMID 11306073, 11673643, 12504668, 16599007, 17724089, 18556457 and 2 more]; GCLM [PMID 11306073, 12975258, 17724089, 32715377]; GSK3B [PMID 11306073, 25246272]; GSS [PMID 11306073, 18487201]; GSTA1 [PMID 11306073, 16890185]; GSTM1 [PMID 11306073, 21925487, 25420021]; HMOX1 [PMID 11306073, 15602829].
AKR1B1 has its state changed by IL1B [PMID 10802230, 11306073]; INS [PMID 11306073, 26739624]; KEAP1 [PMID 11306073, 21972102]; KLF4 [PMID 11306073, 21833590]; MPO [PMID 11306073, 31288001]; MYC [PMID 11306073, 12226097]; NFE2L2 [PMID 11287661, 11306073, 19608619, 20124447, 22546375, 24211276 and 3 more]; NNMT [PMID 11306073, 31909875]; NQO1 [PMID 11306073, 19608619, 21034357]; OGA; OTUB1 [PMID 11306073, 35234341]; PARK7 [PMID 11306073, 18331584]; PDGFRB [PMID 11306073, 29857117]; PON1 [PMID 11306073, 20079818]; PON3 [PMID 11306073, 20079818]; PTMA [PMID 11306073, 19442654]; RFK [PMID 11306073, 21308351]; SLC39A2 [PMID 11306073, 18385089]; SLC7A11 [PMID 11306073, 35234341]; SLCO1B1 [PMID 11306073, 16479312]; SNCA [PMID 11306073, 27026137, 27424009]; SOD2 [PMID 11306073, 15130278]; TGFB1 [PMID 11260395, 11306073, 14732287, 34769192]; TNF [PMID 9535218, 10802230, 11306073, 20626112, 27793764]; TP53 [PMID 11306073, 12967322].
AKR1B1 has its state changed by TYR [PMID 11306073, 20685355].
AKR1B1 is affected by 1-chloro-2,4-dinitrobenzene [PMID 20566472]; 2,3,7,8-tetrachlorodibenzodioxine [PMID 19684285, 20106945, 21570461, 21632981, 22298810, 34747641]; 2,3-dimethoxynaphthalene-1,4-dione [PMID 17547211]; 2-palmitoylglycerol [PMID 37199045]; 3-isobutyl-1-methyl-7H-xanthine [PMID 28628672]; 4,4'-sulfonyldiphenol [PMID 28628672, 34186270]; 7,9-dihydro-1H-purine-2,6,8(3H)-trione [PMID 30651350]; Arsenic Trioxide [PMID 17547211]; Bandrowski's base [PMID 20566472]; Bisphenol B [PMID 34186270]; CD437 [PMID 12958071]; CGP 52608 [PMID 28238834]; Copper [PMID 20971185, 30911355]; Fidarestat; L-ascorbic acid [PMID 19061876]; Lactic Acid [PMID 20566472]; Mercury [PMID 17547211]; N(alpha)-methyl-L-tryptophan [PMID 31054353]; N-Nitrosopyrrolidine [PMID 32234424]; N-benzyloxycarbonyl-L-leucyl-L-leucyl-L-leucinal [PMID 21215737]; N-nitrosodimethylamine [PMID 17547211]; NADP [PMID 23295224]; O-methyleugenol [PMID 32234424]; U0126 [PMID 28137510]; Vitamin E [PMID 19244175].
AKR1B1 is affected by aflatoxin B1 [PMID 20106945, 22100608, 27153756, 32234424]; all-trans-retinoic acid [PMID 33167477]; alpha-hexylcinnamaldehyde [PMID 20566472]; antimony(0) [PMID 17547211]; antimycin A [PMID 33512557]; apocynin [PMID 30651350]; aristolochic acid A [PMID 33212167]; azoxystrobin [PMID 33512557]; benzo[a]pyrene [PMID 17690111, 18711122, 20106945, 20127859, 22228805, 22316170 and 5 more]; benzo[b]fluoranthene [PMID 17690111]; benzoic acid [PMID 20566472]; bisphenol A [PMID 20219716, 21786754, 30903817, 34186270, 35999755]; bisphenol F [PMID 34186270]; bortezomib [PMID 21215737]; cadmium atom [PMID 17547211]; cadmium dichloride [PMID 17547211, 24527689]; chelator [PMID 30911355]; chromium atom [PMID 17547211]; cinnamyl alcohol [PMID 20566472]; cisplatin [PMID 16803524]; crocidolite asbestos [PMID 29523930]; cyclosporin A [PMID 20106945, 25562108, 27989131]; deguelin [PMID 33512557]; dexamethasone [PMID 28628672]; dibenz[a,h]anthracene [PMID 17690111, 18711122].
AKR1B1 is affected by dipotassium bis[mu-tartrato(4-)]diantimonate(2-) trihydrate [PMID 17547211, 28713220]; disulfiram [PMID 20566472]; diuron [PMID 35967413]; dorsomorphin [PMID 27188386]; doxorubicin [PMID 29803840]; enzyme inhibitor [PMID 23301498]; eugenol [PMID 20566472]; fenpyroximate [PMID 33512557]; fluoranthene [PMID 17690111]; fonofos [PMID 22847954]; glutathione [PMID 19061876]; hexane [PMID 20566472]; indometacin [PMID 28628672]; isoeugenol [PMID 20566472]; ivermectin [PMID 32959892]; methyl salicylate [PMID 20566472]; nickel dichloride [PMID 17547211]; nickel sulfate [PMID 20566472]; nitric oxide donor [PMID 19061876]; ochratoxin A [PMID 32905824]; paracetamol [PMID 22230336]; parathion [PMID 22847954]; phenethyl caffeate [PMID 27163852]; phenobarbital [PMID 19084549, 23091169]; picoxystrobin [PMID 33512557].
AKR1B1 is affected by pirinixic acid [PMID 17194029]; potassium dichromate [PMID 17547211]; propan-2-ol [PMID 20566472]; pyrimidifen [PMID 33512557]; quercetin [PMID 21632981]; rotenone [PMID 33512557]; silicon dioxide [PMID 25895662]; sodium arsenate [PMID 12727804]; sodium arsenite [PMID 20886546, 28713220, 34032870]; sodium dodecyl sulfate [PMID 20566472]; sorbinil [PMID 21334316, 28137510]; streptozocin [PMID 25541468]; sulindac; sulindac sulfone; sunitinib [PMID 31533062]; tebufenpyrad [PMID 33512557]; temozolomide [PMID 31758290]; terbufos [PMID 22847954]; titanium dioxide [PMID 21439344]; valproic acid [PMID 17963808, 23179753, 24383497, 25979313, 26272509, 27188386 and 2 more]; zoledronic acid [PMID 24714768].
AKR1B1 is in a complex with RORA.